Organism: Pyrobaculum islandicum (strain DSM 4184 / JCM 9189 / GEO3)

Member: Geranylgeranylglyceryl phosphate synthase, gene Pisl_0443, UniProt A1RRN9, EC 2.5.1.41
  sn-glycerol 1-phosphate + (2E,6E,10E)-geranylgeranyl diphosphate = sn-3-O-(geranylgeranyl)glycerol 1-phosphate + diphosphate [RHEA:23404]
  Cofactors: Mg(2+)
  Location: Cytoplasm
  Evidence for the pathway: by sequence model
Member: CDP-archaeol synthase, gene carS (Pisl_0708), UniProt A1RSF4, EC 2.7.7.67
  2,3-bis-O-(geranylgeranyl)-sn-glycerol 1-phosphate + CTP + H(+) = CDP-2,3-bis-O-(geranylgeranyl)-sn-glycerol + diphosphate [RHEA:25690]
  Cofactors: Mg(2+)
  Location: Cell membrane; Multi-pass membrane protein
  Evidence for the pathway: by sequence model
Member: Glycerol-1-phosphate dehydrogenase [NAD(P)+], gene egsA (Pisl_1689), UniProt A1RV58, EC 1.1.1.261
  sn-glycerol 1-phosphate + NAD(+) = dihydroxyacetone phosphate + NADH + H(+) [RHEA:21412]
  sn-glycerol 1-phosphate + NADP(+) = dihydroxyacetone phosphate + NADPH + H(+) [RHEA:21416]
  Cofactors: Zn(2+)
  Location: Cytoplasm
  Function: Catalyzes the NAD(P)H-dependent reduction of dihydroxyacetonephosphate (DHAP or glycerone phosphate) to glycerol 1-phosphate (G1P). The G1P thus generated is used as the glycerophosphate backbone of phospholipids in the cellular membranes of Archaea.
  Evidence for the pathway: by sequence model

Pathway: glycerophospholipid metabolism (membrane lipid metabolism) in Pyrobaculum islandicum (strain DSM 4184 / JCM 9189 / GEO3).
